MNXR148718: Acyl-CoA:1-alkenylglycerophosphoethanolamine O-acyltransferase

Reaction: CoA + O-1-Alk-1-enyl-2-acyl-sn-glycero-3-phosphoethanolamine = Acyl-CoA + 1-(1-Alkenyl)-sn-glycero-3-phosphoethanolamine
Not balanced or not checked.
Compounds:
- CoA (MNXM727276; chebi:57287), C21H32N7O16P3S, charge -4, SMILES CC(C)(COP(=O)([O-])OP(=O)([O-])OC[C@H]1O[C@@H](N2C=NC3=C2N=CN=C3N)[C@H](O)[C@@H]1OP(=O)([O-])[O-])[C@@H](O)C(=O)NCCC(=O)NCCS
- O-1-Alk-1-enyl-2-acyl-sn-glycero-3-phosphoethanolamine (MNXM728258; keggC:C04756), C8H14NO7P*2, charge 0, SMILES [*]/C=C\OCC(COP(=O)(O)OCCN)OC([*])=O
- Acyl-CoA (MNXM729261; seedM:cpd11611), C22H31N7O17P3S*, charge -4, SMILES [*]C(=O)SCCNC(=O)CCNC(=O)[C@H](O)C(C)(C)COP(=O)([O-])OP(=O)([O-])OC[C@H]1O[C@@H](N2C=NC3=C(N)N=CN=C32)[C@H](O)[C@@H]1OP(=O)([O-])[O-]
- 1-(1-Alkenyl)-sn-glycero-3-phosphoethanolamine (MNXM730299; keggC:C04635), C7H15NO6P*, charge 0, SMILES [*]/C=C\OC[C@@H](O)COP(=O)(O)OCCN
EC numbers: 2.3.1.121 (1-alkenylglycerophosphoethanolamine O-acyltransferase)

The same reaction in each source database:
- ModelSEED rxn06686 (Acyl-CoA:1-alkenylglycerophosphoethanolamine O-acyltransferase; R04413): 1-Alkenylglycerophosphoethanolamine + Acyl-CoA = CoA + Plasmenylethanolamine
